Pathway figure: Mechanism of anticancer action of salinomycin and oxaliplatin cotreatment against CRC cells
Paper: Salinomycin and oxaliplatin synergistically enhances cytotoxic effect on human colorectal cancer cells in vitro and in vivo. Fang Liu, et al. Sci Rep. 2025;15(NA). PMC12019327, F7
Text mining of the figure suggests these Homo sapiens genes: BAX, CASP9, CASP3

Caption: Schematic representation of the mechanism of anticancer action of salinomycin and oxaliplatin cotreatment against CRC cells. Salinomycin and oxaliplatin cotreatment synergistically enhances ROS generation in CRC cells, which disrupts mitochondrial membrane potential, thereby increasing the release of cytochrome c, caspase activation and PARP cleavage. Cotreatment also modulates the MAPK pathway and induces apoptosis in CRC cells
